Reaction catalysed:
- O-phospho-L-seryl-[pyruvate dehydrogenase E1 alpha subunit] + H2O = L-seryl-[pyruvate dehydrogenase E1 alpha subunit] + phosphate
Rhea reactions: O-phospho-L-seryl-[pyruvate dehydrogenase E1 alpha subunit] + H2O = L-seryl-[pyruvate dehydrogenase E1 alpha subunit] + phosphate (RHEA:12669)
Cofactors recorded on its proteins: Mg(2+) (10), Mn(2+) (7)

Swiss-Prot proteins (10 in 6 organisms):
- Bos taurus (Bovine): PDP1 (P35816)
- Homo sapiens (Human): PDP1 (Q9P0J1), PDP2 (Q9P2J9)
- Mus musculus (Mouse): Pdp1 (Q3UV70), Pdp2 (Q504M2)
- Pongo abelii (Sumatran orangutan) (Pongo pygmaeus abelii): PDP1 (Q5RA52)
- Rattus norvegicus (Rat): Pdp1 (O88483), Pdp2 (O88484)
- Saccharomyces cerevisiae (strain ATCC 204508 / S288c) (Baker's yeast): PTC5 (Q12511), PTC6 (P25646)

This is EC 3.1.3.43, [pyruvate dehydrogenase (acetyl-transferring)]-phosphatase.
Class: Hydrolases (EC 3.-.-.-) > Acting on ester bonds (EC 3.1.-.-) > Phosphoric monoester hydrolases (EC 3.1.3.-)
Comments:
- A mitochondrial enzyme associated with EC 1.2.4.1 in the pyruvate dehydrogenase complex.
